Organism: Homo sapiens

Regulation collected from pathway and interaction resources:
- NRBP1 (Nuclear receptor-binding protein) acts on [this gene product] [HPRD, PhosphoPoint, SPIKE; PMID 16169070]
- UHRF1 (E3 ubiquitin-protein ligase UHRF1) inhibits [this gene product] [SIGNOR; PMID 26727879]
- Binding partners, no direction known: AKR1C3 [HPRD, SPIKE; PMID 16169070]; ARL3 [HPRD, SPIKE; PMID 16169070]; ATF3 [HPRD, SPIKE; PMID 16169070]; ATP1B1 [HPRD, SPIKE; PMID 16169070]; BMI1 [HPRD, SPIKE; PMID 16169070]; BOC [HPRD, SPIKE; PMID 16169070]; BRMS1 [HPRD, SPIKE; PMID 16169070]; CBX1 [HINT, HPRD, Lit-BM-17, SPIKE; PMID 23542155, 16169070, 27705803]; CBX3 [HINT, HuRI, IntAct; PMID 23542155, 33961781, 32296183]; CBX5 [HINT, HuRI, IntAct, Lit-BM-17; PMID 20562864, 23542155, 21900206, 32296183, 27705803]; CDC42 [HPRD, SPIKE; PMID 16169070]; CDKN2C [HPRD, SPIKE; PMID 16169070]; CETN3 [HPRD, SPIKE; PMID 16169070]; CHD3 [HPRD, SPIKE; PMID 15383276]; CKMT2 [HPRD, SPIKE; PMID 16169070]; COX17 [HPRD, SPIKE; PMID 16169070]; CPE [HPRD, SPIKE; PMID 16169070]; CRADD [HPRD, SPIKE; PMID 16169070]; CRCT1 [HPRD, SPIKE; PMID 16169070]; CRIPTO [HPRD, SPIKE; PMID 16169070]; DDIT4 [HPRD, SPIKE; PMID 16169070]; EIF6 [HPRD, SPIKE; PMID 16169070]; ETHE1 [HPRD, SPIKE; PMID 16169070]; FAS [HPRD, SPIKE; PMID 16169070]; FXR1 [HPRD, SPIKE; PMID 16169070]; GADD45G [HPRD, HuRI, IntAct, SPIKE; PMID 15383276, 32296183]; GC [HPRD, SPIKE; PMID 16169070]; GIT1 [HPRD, Lit-BM-17, SPIKE; PMID 15383276]; GPRASP2 [Lit-BM-17, SPIKE; PMID 15383276]; GSTM4 [HPRD, SPIKE; PMID 16169070]
- Binding partners, no direction known: HLA-DQA1 [HPRD, SPIKE; PMID 16169070]; HMGB1 [HPRD, SPIKE; PMID 16169070]; HMOX2 [HPRD, SPIKE; PMID 16169070]; HSPB1 [HPRD, SPIKE; PMID 16169070]; HSPB3 [HPRD, SPIKE; PMID 16169070]; HSPBP1 [HPRD, HuRI, SPIKE; PMID 16169070]; HSPE1 [HPRD, SPIKE; PMID 16169070]; ID2 [HPRD, SPIKE; PMID 16169070]; IMMT [HPRD, SPIKE; PMID 15383276]; KLHL20 [HPRD, SPIKE; PMID 16169070]; KLK10 [HPRD, SPIKE; PMID 16169070]; LAMA4 [HPRD, SPIKE; PMID 16169070]; LAMTOR5 [HPRD, SPIKE; PMID 16169070]; MAD2L1BP [HPRD, SPIKE; PMID 16169070]; MLLT3 [HPRD, SPIKE; PMID 16169070]; MNAT1 [HPRD, SPIKE; PMID 16169070]; MOB4 [HPRD, SPIKE; PMID 16169070]; MPHOSPH6 [HPRD, SPIKE; PMID 16169070]; MRPS12 [HPRD, SPIKE; PMID 16169070]; MRPS6 [HPRD, SPIKE; PMID 16169070]; NACA [HPRD, SPIKE; PMID 16169070]; NACA [HPRD, SPIKE; PMID 16169070]; NOC2L [HPRD, SPIKE; PMID 16189514]; PAEP [HPRD, SPIKE; PMID 16169070]; PAFAH1B3 [HPRD, SPIKE; PMID 16169070]; PCDHA4 [HPRD, SPIKE; PMID 16169070]; PDCD5 [HPRD, SPIKE; PMID 16169070]; PFDN1 [HPRD, SPIKE; PMID 16169070]; PFN1 [HPRD, SPIKE; PMID 16169070]; PLEKHA4 [HPRD, SPIKE; PMID 16169070]
- Binding partners, no direction known: PNP [HPRD, SPIKE; PMID 16169070]; POLR2C [HPRD, SPIKE; PMID 16169070]; POLR3F [HPRD, SPIKE; PMID 16169070]; PQBP1 [HPRD, SPIKE; PMID 16169070]; PRMT1 [HPRD, SPIKE; PMID 16169070]; PSMD11 [HPRD, SPIKE; PMID 16169070]; PSPC1 [HPRD, SPIKE; PMID 16169070]; RAB27A [HPRD, SPIKE; PMID 16169070]; RBM5 [HPRD, SPIKE; PMID 16169070]; RFC5 [HPRD, SPIKE; PMID 16169070]; RHOH [HPRD, SPIKE; PMID 16169070]; RIT1 [HPRD, SPIKE; PMID 16169070]; RNF10 [HPRD, SPIKE; PMID 16169070]; RPA2 [HPRD, SPIKE; PMID 16169070]; RPL37A [HPRD, SPIKE; PMID 16169070]; RPLP1 [HPRD, SPIKE; PMID 16169070]; RRM1 [HPRD, SPIKE; PMID 16169070]; S100A8 [HPRD, SPIKE; PMID 16169070]; SAT1 [HPRD, SPIKE; PMID 16169070]; SELENBP1 [HPRD, SPIKE; PMID 16169070]; SERPINB9 [HPRD, SPIKE; PMID 16169070]; SMCHD1 [HINT, IntAct; PMID 23542155, 26496610]; SMN1 [HPRD, Lit-BM-17, SPIKE; PMID 16169070, 21900206]; SNU13 [HPRD, SPIKE; PMID 16169070]; STX5 [HPRD, SPIKE; PMID 16169070]; SULT1E1 [HPRD, SPIKE; PMID 16169070]; TGIF1 [HPRD, SPIKE; PMID 16169070]; TK1 [HPRD, Lit-BM-17, SPIKE; PMID 16169070, 21900206]; TSPAN6 [HPRD, SPIKE; PMID 16169070]; UBE2V2 [HPRD, SPIKE; PMID 16169070]
- Binding partners, no direction known: VIM [HPRD, SPIKE; PMID 16169070]; WDR62 [HPRD, SPIKE; PMID 16169070]; WWC1 [HPRD, SPIKE; PMID 16169070]; ZNF24 [HPRD, SPIKE; PMID 16169070]

Intercellular roles and location: intracellular

Target: LRIF1
Identifier: Q5T3J3
Protein name: Ligand-dependent nuclear receptor-interacting factor 1